MFA1 (SGD:S000002869)
Organism: Saccharomyces cerevisiae S288C
Type: Gene Ontology causal activity model

Annotated activities:
- MFA1 has mating pheromone activity [mutant phenotype: PMID 3285180]
- MFA1 acts in pheromone response MAPK cascade [mutant phenotype: PMID 3285180]
Other statements:
- MFA1 (located in endoplasmic reticulum) [high throughput direct assay: PMID 26928762]
- MFA1 (located in extracellular region) [direct assay: PMID 10022942]